MNXR104903: Carnitine O-Acetyltransferase

Reaction: (5Z,8Z,11Z,14Z,17Z)-eicosapentaenoyl-CoA (MNXM1105681) + (R)-carnitine (MNXM1105737) = CoA (MNXM727276) + Timnodonyl carnitine (MNXM9158)
Mass and charge balanced.
Compounds:
- (5Z,8Z,11Z,14Z,17Z)-eicosapentaenoyl-CoA (MNXM1105681; chebi:73862), C41H60N7O17P3S, charge -4, SMILES CC/C=C\C/C=C\C/C=C\C/C=C\C/C=C\CCCC(=O)SCCNC(=O)CCNC(=O)[C@H](O)C(C)(C)COP(=O)([O-])OP(=O)([O-])OC[C@H]1O[C@@H](N2C=NC3=C2N=CN=C3N)[C@H](O)[C@@H]1OP(=O)([O-])[O-]
- (R)-carnitine (MNXM1105737; chebi:16347), C7H15NO3, charge 0, SMILES C[N+](C)(C)C[C@H](O)CC(=O)[O-]
- CoA (MNXM727276; chebi:57287), C21H32N7O16P3S, charge -4, SMILES CC(C)(COP(=O)([O-])OP(=O)([O-])OC[C@H]1O[C@@H](N2C=NC3=C2N=CN=C3N)[C@H](O)[C@@H]1OP(=O)([O-])[O-])[C@@H](O)C(=O)NCCC(=O)NCCS
- Timnodonyl carnitine (MNXM9158; biggM:tmndnccrn), C27H43NO4, charge 0, SMILES CCC=CC/C=C\C/C=C\C/C=C\CC=CCCCC(=O)O[C@H](CC(=O)[O-])C[N+](C)(C)C

The same reaction in each source database:
- BiGG HMR_2866 (Carnitine O-Acetyltransferase): Coenzyme A + Timnodonyl carnitine = L-Carnitine + Timnodonyl coenzyme A
- BiGG TMNDNCCPT1 (Carnitine O-palmitoyltransferase): Coenzyme A + Timnodonyl carnitine = L-Carnitine + Timnodonyl coenzyme A
- BiGG TMNDNCCPT2 (Carnitine transferase): L-Carnitine + Timnodonyl coenzyme A = Coenzyme A + Timnodonyl carnitine
